Caption: The three principal metabolic activation pathways of benzo[a]pyrene leading to tumour initiation.
Paper: Photoirradiation of Polycyclic Aromatic Hydrocarbons with UVA Light – A Pathway Leading to the Generation of Reactive Oxygen Species, Lipid Peroxidation, and DNA Damage. Hongtao Yu, et al. Int J Environ Res Public Health. ;3(4):348-354. PMC2701161, F1
Pathway figure: The three principal metabolic activation pathways of benzo[a]pyrene leading to tumour initiation
